A drug

Properties:
  Formula: C6H13NO2
  Exact mass: 131.0946
  Mol weight: 131.17

Efficacy:
  Supplement (this drug)

This drug is Isoleucine (USP).
KEGG drug D00065
Also called: L-Isoleucine (JP18)

Classification:
  Risk category of Japanese OTC drugs > Third-class OTC drugs > Inorganic and organic chemicals > L-Isoleucine
  Drugs listed in the Japanese Pharmacopoeia > Chemicals

Comment:
  Same as: C00407
  Product (mixture): D04958<JP>

Cross-references:
  CAS: 73-32-5
  PubChem: 7847133
  PDB-CCD: ILE[PDBj]
  LigandBox: D00065
  NIKKAJI: J2.818E
